AQP8 (Homo sapiens): relations recorded in Comparative Toxicogenomics Database

AQP8 is affected by Resveratrol [PMID 23557933]; aflatoxin B1 [PMID 22100608]; benzo[a]pyrene [PMID 27901495]; bisphenol A [PMID 30903817]; capecitabine [PMID 36183961]; carmustine [PMID 15980968]; cyclosporin A [PMID 25562108]; leflunomide [PMID 28988120]; mercury dichloride [PMID 19840149]; tris(2-butoxyethyl) phosphate [PMID 29024780]; valproic acid [PMID 29154799].